# GINS2
Organism: Homo sapiens
Identifier: Q9Y248
Protein name: DNA replication complex GINS protein PSF2

Regulation collected from pathway and interaction resources:
1. ATM (Serine-protein kinase ATM) acts on GINS2 [SPIKE; PMID 17525332]
2. Signalling regulators without a cited paper, each acts on GINS2: ATR [HPRD, PhosphoSite, iPTMnet, phosphoELM]
3. Phosphorylation at Ser182 by ATR [HPRD, PhosphoSite, phosphoELM]
4. Binding partners, no direction known: GINS4 [HINT, HPRD, HuRI, IntAct, SPIKE; PMID 17417653, 17545466, 17652513, 21705323, 32453425, 33961781, 34694004, 34700328, 37506699, 38413589, 16189514, 25416956, 31515488, 32296183]

Intercellular roles and location: intracellular